Pathway: isopentenyl diphosphate biosynthesis via DXP pathway
Organism: Cellvibrio japonicus (strain Ueda107) (Pseudomonas fluorescens subsp. cellulosa)

Class: Isoprenoid biosynthesis

Sub-pathway: isopentenyl diphosphate from 1-deoxy-D-xylulose 5-phosphate
Step 1 of 6: 1-deoxy-D-xylulose 5-phosphate reductoisomerase, gene dxr (CJA_1118), UniProt B3PBQ4, EC 1.1.1.267
  1-deoxy-D-xylulose 5-phosphate + NADPH + H(+) => 2-C-methyl-D-erythritol 4-phosphate + NADP(+) [RHEA:13717]
  Cofactors: Mg(2+), Mn(2+)
  Evidence for the pathway: by sequence model
Step 3 of 6: 4-diphosphocytidyl-2-C-methyl-D-erythritol kinase, gene ispE (CJA_0646), UniProt B3PJN8, EC 2.7.1.148
  4-CDP-2-C-methyl-D-erythritol + ATP = 4-CDP-2-C-methyl-D-erythritol 2-phosphate + ADP + H(+) [RHEA:18437]
  Evidence for the pathway: by sequence model
Step 4 of 6: 2-C-methyl-D-erythritol 2,4-cyclodiphosphate synthase, gene ispF (CJA_2222), UniProt B3PJB0, EC 4.6.1.12
  4-CDP-2-C-methyl-D-erythritol 2-phosphate = 2-C-methyl-D-erythritol 2,4-cyclic diphosphate + CMP [RHEA:23864]
  Cofactors: a divalent metal cation
  Function: Involved in the biosynthesis of isopentenyl diphosphate (IPP) and dimethylallyl diphosphate (DMAPP), two major building blocks of isoprenoid compounds. Catalyzes the conversion of 4-diphosphocytidyl-2-C-methyl-D-erythritol 2-phosphate (CDP-ME2P) to 2-C-methyl-D-erythritol 2,4-cyclodiphosphate (ME-CPP) with a corresponding release of cytidine 5-monophosphate (CMP).
  Evidence for the pathway: by sequence model
Step 5 of 6: 4-hydroxy-3-methylbut-2-en-1-yl diphosphate synthase (flavodoxin), gene ispG (CJA_1481), UniProt B3PDM1, EC 1.17.7.3
  (2E)-4-hydroxy-3-methylbut-2-enyl diphosphate + oxidized [flavodoxin] + H2O + 2 H(+) = 2-C-methyl-D-erythritol 2,4-cyclic diphosphate + reduced [flavodoxin] [RHEA:43604]
  Cofactors: [4Fe-4S] cluster
  Function: Converts 2C-methyl-D-erythritol 2,4-cyclodiphosphate (ME-2,4cPP) into 1-hydroxy-2-methyl-2-(E)-butenyl 4-diphosphate.
  Evidence for the pathway: by sequence model
